# Putative streptomycin-6-phosphate phosphatase (strK, UniProt B1W385)

Organism: not recorded

## Reactions catalysed
Streptomycin 6-phosphate + Water <=> Streptomycin + Phosphate